GCNT4 (Homo sapiens): relations recorded in Comparative Toxicogenomics Database
Gene-to-gene relations here were derived automatically, often by joining two papers through a shared chemical. They need not mean that one gene acts on the other.

GCNT4 has its expression controlled by TGFB1 [PMID 30165855].
GCNT4 is affected by 17beta-estradiol [PMID 30165855]; 4-nonylphenol [PMID 23626723]; 4-tert-octylphenol [PMID 23626723]; Arsenic [PMID 25304211]; CGP 52608 [PMID 28238834]; Lactic Acid [PMID 30851411]; N-methyl-4-phenylpyridinium [PMID 24810058]; S-(1,2-dichlorovinyl)-L-cysteine [PMID 35811015]; atrazine [PMID 22378314]; benzo[a]pyrene [PMID 27901495]; bis(2-ethylhexyl) phthalate [PMID 31163220]; ethylparaben [PMID 37690743]; lipopolysaccharide [PMID 35811015]; methylisothiazolinone [PMID 31629900]; nickel sulfate [PMID 22714537]; propofol [PMID 35238236]; trichostatin A [PMID 24935251]; urethane [PMID 28818685]; valproic acid [PMID 24935251].
GCNT4 is in a complex with RORA.